EC 3.2.1.210: endoplasmic reticulum Man8GlcNAc2 1,2-alpha-mannosidase (BRENDA)
MetaCyc pathways: protein N-glycosylation processing phase (plants and animals)

Protein in Saccharomyces cerevisiae: studied in [Hosomi 2010, Gauss 2011]
Natural substrates and products in Saccharomyces cerevisiae: Man8GlcNAc2-[carboxypeptidase Y-transmembrane-Leu2] + H2O -> Man7GlcNAc2-[carboxypeptidase Y-transmembrane-Leu2] + D-mannopyranose [Hosomi 2010]; Man8GlcNAc2-[carboxypeptidase Y] + H2O -> Man7GlcNAc2-[carboxypeptidase Y] + D-mannopyranose [Hosomi 2010]; Man8GlcNAc2-[ricin A-chain-transmembrane-Leu2] (isomer 8A1,2,3B1,3) + H2O -> Man7GlcNAc2-[ricin A-chain-transmembrane-Leu2] + D-mannopyranose [Hosomi 2010]; Man8GlcNAc2-[ricin A-chain] (isomer 8A1,2,3B1,3) + H2O -> Man7GlcNAc2-[ricin A-chain] + D-mannopyranose [Hosomi 2010]; Man8GlcNAc2-[protein] (isomer 8A1,2,3B1,3) + H2O -> Man7GlcNAc2-[protein] (isomer 7A1,2,3B3) + D-mannopyranose [Gauss 2011]
Substrates and products in Saccharomyces cerevisiae: Man8GlcNAc2-[carboxypeptidase Y] + H2O -> Man7GlcNAc2-[carboxypeptidase Y] + D-mannopyranose [Gauss 2011]; Man8GlcNAc2-[glucanosyl transferase Gas1p] (isomer 8A1,2,3B1,3) + H2O -> Man7GlcNAc2-[glucanosyl transferase Gas1p] (isomer 7A1,2,3B3) + D-mannopyranose [Gauss 2011]
Function in Saccharomyces cerevisiae: metabolism (a complex of the yeast protein disulfide isomerase Pdi1p and the enzyme Htm1p processes Man8GlcNAc2 carbohydrates bound to unfolded proteins, yielding Man7GlcNAc2. This glycan serves as a signal for HRD ligase-mediated glycoprotein disposal) [Gauss 2011]
Localisation in Saccharomyces cerevisiae: endoplasmic reticulum [Hosomi 2010, Gauss 2011]
Variants in Saccharomyces cerevisiae: E222Q (inactive) [Hosomi 2010]
Subunits in Saccharomyces cerevisiae: x * 150000, SDS-PAGE [Gauss 2011]
Cloning in Saccharomyces cerevisiae: expressed in Sf9 insect cells [Gauss 2011]
Purification in Saccharomyces cerevisiae: GSH-Sepharose bead chromatography [Gauss 2011]
Names used in Saccharomyces cerevisiae: EDEM [Hosomi 2010]; ERAD-related alpha-mannosidase [Hosomi 2010]; Htm1 [Hosomi 2010]; Htm1p [Gauss 2011]; Mnl1p [Gauss 2011]

Protein in Saccharomyces cerevisiae BY4741: studied in [Hosomi 2010]
Natural substrates and products in Saccharomyces cerevisiae BY4741: Man8GlcNAc2-[carboxypeptidase Y-transmembrane-Leu2] + H2O -> Man7GlcNAc2-[carboxypeptidase Y-transmembrane-Leu2] + D-mannopyranose [Hosomi 2010]; Man8GlcNAc2-[carboxypeptidase Y] + H2O -> Man7GlcNAc2-[carboxypeptidase Y] + D-mannopyranose [Hosomi 2010]; Man8GlcNAc2-[ricin A-chain-transmembrane-Leu2] (isomer 8A1,2,3B1,3) + H2O -> Man7GlcNAc2-[ricin A-chain-transmembrane-Leu2] + D-mannopyranose [Hosomi 2010]; Man8GlcNAc2-[ricin A-chain] (isomer 8A1,2,3B1,3) + H2O -> Man7GlcNAc2-[ricin A-chain] + D-mannopyranose [Hosomi 2010]

Protein in Saccharomyces cerevisiae W303a: studied in [Gauss 2011]
Natural substrates and products in Saccharomyces cerevisiae W303a: Man8GlcNAc2-[protein] (isomer 8A1,2,3B1,3) + H2O -> Man7GlcNAc2-[protein] (isomer 7A1,2,3B3) + D-mannopyranose [Gauss 2011]
Substrates and products in Saccharomyces cerevisiae W303a: Man8GlcNAc2-[carboxypeptidase Y] + H2O -> Man7GlcNAc2-[carboxypeptidase Y] + D-mannopyranose [Gauss 2011]; Man8GlcNAc2-[glucanosyl transferase Gas1p] (isomer 8A1,2,3B1,3) + H2O -> Man7GlcNAc2-[glucanosyl transferase Gas1p] (isomer 7A1,2,3B3) + D-mannopyranose [Gauss 2011]

Protein in unidentified: studied in [Prien 2009]
Natural substrates and products in unidentified: Man8GlcNAc2-[bovine ribonuclease B] (isomer 8A1,2,3B1,3) + H2O -> Man7GlcNAc2-[bovine ribonuclease B] (isomer 7A1,2,3B3) + D-mannopyranose [Prien 2009]

References:
[Prien 2009] Prien, J.; Ashline, D.; Lapadula, A.; Zhang, H.; Reinhold, V. The high mannose glycans from bovine ribonuclease B isomer characterization by ion trap MS (2009), J. Am. Soc. Mass Spectrom., 20, 539-556 .
[Hosomi 2010] Hosomi, A.; Tanabe, K.; Hirayama, H.; Kim, I.; Rao, H.; Suzuki, T. Identification of an Htm1 (EDEM)-dependent, Mns1-independent endoplasmic reticulum-associated degradation (ERAD) pathway in Saccharomyces cerevisiae Application of a novel assay for glycoprotein ERAD (2010), J. Biol. Chem., 285, 24324-24334 .
[Gauss 2011] Gauss, R.; Kanehara, K.; Carvalho, P.; Ng, D.; Aebi, M. A complex of Pdi1p and the mannosidase Htm1p initiates clearance of unfolded glycoproteins from the endoplasmic reticulum (2011), Mol. Cell., 42, 782-793 .